Organism: Homo sapiens
Source: UniProt keyword, keyword

Members (66):
C2orf69, CYC1, CYCS, FOXRED1, HIGD1A, HIGD2A, MT-CO1, MT-CO2, MT-CYB, MT-ND1, MT-ND2, MT-ND3, MT-ND4, MT-ND4L, MT-ND5, MT-ND6, NDUFA1, NDUFA10, NDUFA11, NDUFA12, NDUFA13, NDUFA2, NDUFA3, NDUFA4, NDUFA5, NDUFA6, NDUFA7, NDUFA8, NDUFA9, NDUFAB1, NDUFB1, NDUFB10, NDUFB11, NDUFB2, NDUFB3, NDUFB4, NDUFB5, NDUFB6, NDUFB7, NDUFB8, NDUFB9, NDUFC1, NDUFC2, NDUFC2-KCTD14, NDUFS1, NDUFS2, NDUFS3, NDUFS4, NDUFS5, NDUFS6
NDUFS7, NDUFS8, NDUFV1, NDUFV2, NDUFV3, TTC19, UQCC4, UQCR10, UQCR11, UQCRB, UQCRC1, UQCRC2, UQCRFS1, UQCRH, UQCRHL, UQCRQ

Category: Respiratory chain